Reaction: S-adenosyl-L-homocysteine + N-methylethanolamine + 2 H(+) = S-adenosyl-L-methionine + ethanolamine
Mass and charge balanced.
Compounds:
- S-adenosyl-L-homocysteine (MNXM1102167; chebi:57856), C14H20N6O5S, charge 0, SMILES NC1=NC=NC2=C1N=CN2[C@@H]1O[C@H](CSCC[C@H]([NH3+])C(=O)[O-])[C@@H](O)[C@H]1O
- N-methylethanolamine (MNXM12403; chebi:21763), C3H9NO, charge 0, SMILES CNCCO
- H(+) (MNXM1; mnx:PROTON), H, charge 1, SMILES [H+]
- S-adenosyl-L-methionine (MNXM1363767; chebi:59789), C15H23N6O5S, charge 1, SMILES C[S+](CC[C@H]([NH3+])C(=O)[O-])C[C@H]1O[C@@H](N2C=NC3=C2N=CN=C3N)[C@H](O)[C@@H]1O
- ethanolamine (MNXM218; chebi:57603), C2H8NO, charge 1, SMILES [NH3+]CCO

The same reaction in each source database:
- MetaCyc: S-adenosyl-L-methionine + ethanolamine => H+ + N-monomethylethanolamine + S-adenosyl-L-homocysteine
- ModelSEED: S-Adenosyl-L-methionine + Aminoethanol = S-Adenosyl-homocysteine + H+ + N-monomethylethanolamine

Names: RXN-5761.c; RXN-5761; rxn1183_p; rxn1183_x; rxn1183_v
EC numbers: 2.1.1; 2.1.1.-
Source identifiers: MetaCyc RXN-5761, ModelSEED rxn24111, ModelSEED rxn33090, ModelSEED rxn33093, ModelSEED rxn33094
MetaNetX MNXR121826
